GCR2 (SGD:S000005143)
Organism: Saccharomyces cerevisiae S288C
Type: Gene Ontology causal activity model

Annotated activities:
- GCR2 has RNA polymerase II-specific DNA-binding transcription factor binding [PMID 11333224]
- GCR2 acts in positive regulation of transcription by RNA polymerase II (input MMO1; input TDH3; input TPI1; input GPM1; input FBA1) [PMID 27190003]
- GCR2 acts in negative regulation of transcription by RNA polymerase II (input PRI2; input PDX1) [PMID 27190003]
- GCR2 acts in positive regulation of antisense RNA transcription (input MPE1; input DET1; input PRI2; input PDX1) [PMID 27190003]
- GCR2 acts in negative regulation of transcription by RNA polymerase II (input NNR2) [PMID 27190003]
- GCR2 acts in positive regulation of ribosomal protein gene transcription by RNA polymerase II [PMID 11333224]
- GCR2 acts in positive regulation of transcription by RNA polymerase II (part of regulation of glycolytic process) [PMID 11333224]
- GCR2 acts in positive regulation of antisense RNA transcription (input NNR2) [PMID 27190003]
- GCR2 acts in positive regulation of transcription by RNA polymerase II [PMID 10455229]
- GCR2 has transcription coregulator activity [PMID 11333224]
Other statements:
- GCR2 (located in nuclear envelope) [PMID 15817685]
- GCR2 (located in nucleus) [PMID 15817685]